Transcription factor: CDX1 (caudal type homeobox 1)
Species: Homo sapiens
Database: OmniPath curated transcription factor targets

Targets, with the resources that list them (9):
- PPARG (peroxisome proliferator activated receptor gamma): CollecTRI, DoRothEA, ExTRI, NTNU.Curated, TFactS, TRRUST; PMID 19059241
- PCNA (proliferating cell nuclear antigen): CollecTRI, DoRothEA, ExTRI, GEREDB, TRRUST; PMID 11743638
- TBP (TATA-box binding protein): CollecTRI, DoRothEA, TRRUST; PMID 17158164
- ADA (adenosine deaminase): CollecTRI, DoRothEA, DoRothEA-A, NFIRegulomeDB, PAZAR; PMID 15677472
- PTGS2 (prostaglandin-endoperoxide synthase 2): CollecTRI, DoRothEA, ExTRI, TRRUST; PMID 18775915, 21613300
- KRT20 (keratin 20): ARACNe-GTEx, CollecTRI, DoRothEA, ExTRI, NTNU.Curated, TRRUST; PMID 19188603
- POSTN (periostin): CollecTRI, DoRothEA, TRRUST; PMID 22215184
- DSC2 (desmocollin 2): CollecTRI, DoRothEA, DoRothEA-A, ExTRI, HTRI, HTRIdb, NTNU.Curated, TRRUST; PMID 18819935
- IRF2BP2 (interferon regulatory factor 2 binding protein 2): CollecTRI, DoRothEA, TRRUST; PMID 23185413
